# The Sea Anemone K+ Channel Blocker Toxin, BcsTx3 (BcsTx3) Family (TC 8.B.19)

Transporter Classification Database family. Class 8: Accessory Factors Involved in Transport; subclass 8.B: Ribosomally synthesized protein/peptide toxins/agonists that target channels and carriers. Superfamily: Huwentoxin Superfamily.

Sea anemone venoms are a rich source of peptide toxins which provide tools for studying the structures and functions of ion channels. BcsTx3, a toxin found in the venom of a Bunodosoma caissarum (from Brazil) has been purified and biochemically and pharmacologically characterized (Orts et al. 2013). The pharmacological effects were studied on 12 different subtypes of voltage-gated potassium channels (K(V)1.1-K(V)1.6; K(V)2.1; K(V)3.1; K(V)4.2; K(V)4.3; hERG and Shaker IR) and three cloned voltage-gated sodium channel isoforms (Na(V)1.2, Na(V)1.4 and BgNa(V)1.1), all expressed in Xenopus laevis oocytes. BcsTx3 showed a high affinity for Drosophila Shaker IR channels over rKv1.2, hKv1.3 and rKv1.6, and was not active on NaV channels. Biochemical characterization revealed that BcsTx3 is a 50 amino acid peptide crosslinked by four disulfide bridges, and sequence comparison allowed BcsTx3 to be classified as a novel type of sea anemone toxin acting on KV channels. Putative toxins homologous to BcsTx3 from two additional actiniarian species were identified (Orts et al. 2013). These sea anemone toxins (subfamily 1) are clearly related to spider toxins (subfamily 2), and families 8.B.6 and 8.B.19 seem to be related to each other as well as possibly to 1.C.52, 8.B.3 and 8.B.5. These tentative possibilities need to be confirmed. However 8.B.3 and 8.B.5 are for sure related.